Schematic representation of bile acid synthesis pathways in humans
Bile Acid Signaling Pathways from the Enterohepatic Circulation to the Central Nervous System. Kim L. Mertens, et al. Front Neurosci. 2017;11:617. PMC5681992, F1

Schematic representation of bile acid synthesis pathways in humans. Bile acid synthesis from cholesterol occurs via different pathways. The classic pathway occurs in the liver and is responsible for the majority of bile acid synthesis. This pathway is initiated by the enzyme cholesterol 7α-hydroxylase (encoded by CYP7A1) and results in the formation of the primary bile acids cholic acid (CA) and chenodeoxycholic acid (CDCA). Key enzymes for the formation of CA or CDCA are sterol 12α-hydroxylase (CYP8B1) and sterol-27 hydroxylase (CYP27A1), respectively. In rodents, the primary bile acids formed are CA and muricholic acid (MCA). The primary bile acids are conjugated to the amino acids glycine (G, mainly in humans) or taurine (T, mainly in rodents) forming conjugated bile acids and bile salts. The formation of secondary bile acids occurs in the intestine under the control of gut flora and when returned to the liver these secondary bile acids can also be conjugated to glycine and taurine. The alternative pathway of bile acid synthesis also occurs in other tissues besides the liver. This pathway is initiated by CYP27A1 and also involves CYP7B1. After several metabolic steps CDCA is formed. The last pathway occurs in the brain and is believed to be important for neuronal cholesterol clearance. Cholesterol is converted to 24(S)-hydroxycholesterol by CYP46A1 and subsequently exits the brain and enters the bloodstream (dotted line). In the liver, bile acid synthesis continues involving CYP39A1 resulting in CDCA after several steps.

Text mining of the figure suggests these Homo sapiens genes: CYP27A1, CYP46A1, CYP7A1, CYP7B1, CYP8B1, CYP39A1, GCA
